Ivosidenib Predicted Metabolism Pathway new (PW176076)

Organism: Homo sapiens
Category: Metabolic

Proteins
Cytochrome P450 3A4 (CYP3A4, P08684)

Compounds and other labels in the diagram
Liver

Description
Metabolites of Ivosidenib are predicted with biotransformer.

References
PMID 35536252